A pathway in Saccharomyces cerevisiae.

Steps of the pathway (the order is not curated; it follows the arrows of the diagram):
1. palmityl-CoA + L-serine -> 3-ketodihydrosphoingosine + Coenzyme A (catalysed by (LCB1, LCB2))
2. 3-ketodihydrosphoingosine + NADPH -> dihydrosphingosine + NADP (catalysed by TSC10)
3. dihydrosphingosine -> Phytosphingosine (also taking part, side not shown in the drawing: (NADPH, O₂); catalysed by SUR2)
4. dihydrosphingosine + ATP -> dihydrosphingosine 1-phosphate + ADP (catalysed by (LCB4, LCB5))
5. Phytosphingosine + ATP -> Phytosphingosine-1-P + ADP (catalysed by (LCB5, LCB4))
6. Phytosphingosine -> phytoceramide (also taking part, side not shown in the drawing: C26 fatty acid; catalysed by (LAC1, LAG1))
7. Phytosphingosine-1-P + ADP -> Phytosphingosine + ATP (catalysed by (YSR3, LCB3))
8. phytoceramide + H₂O -> Phytosphingosine + C26 fatty acid (catalysed by (YPC1, YDC1))
9. phytoceramide -> Inositol-P-ceramide (also taking part, side not shown in the drawing: Inositol phosphate; catalysed by AUR1)
10. Inositol-P-ceramide -> MIPC (also taking part, side not shown in the drawing: GDP-mannose; catalysed by (SUR1, CSG2))
11. MIPC -> MIP2C (also taking part, side not shown in the drawing: Inositol phosphate; catalysed by IPT1)
12. dihydrosphingosine 1-phosphate is linked to phosphoryl-ethanolamine + palmitaldehyde
13. dihydrosphingosine 1-phosphate + ATP -> dihydrosphingosine + ADP (catalysed by (LCB3, YSR3))

Gene products (16): SUR1, LCB5, LCB4, LCB1, YPC1, LCB3, CSG2, LAC1, LCB2, YSR3, SUR2, TSC10, AUR1, LAG1, YDC1, IPT1

Small molecules: dihydrosphingosine 1-phosphate, MIPC, ADP, MIP2C, Inositol phosphate, L-serine, ATP, palmitaldehyde, Coenzyme A, phosphoryl-ethanolamine, 3-ketodihydrosphoingosine, NADPH, O₂, dihydrosphingosine, C26 fatty acid, Phytosphingosine, Inositol-P-ceramide, H₂O, Phytosphingosine-1-P, phytoceramide, GDP-mannose, palmityl-CoA, NADP

Pathway name: Sphingolipid biosynthesis
Organism: Saccharomyces cerevisiae. WikiPathways WP370.
Classified as: sphingolipid metabolic pathway

Sphingolipids are essential components of the plasma membrane in all eukaryotic cells.  S. cerevisiae cells make three complex sphingolipids: inositol-phosphoceramide (IPC), mannose-inositol-phosphoceramide (MIPC), and mannose-(inositol phosphate)2-ceramide (M(IP)2C)(CITS: [12069845]).  In the yeast plasma membrane sphingolipids concentrate with ergosterol to form lipid rafts, specialized membrane microdomains implicated in a variety of cellular processes, including sorting of membrane proteins and lipids, as well as organizing and regulating signaling cascades (CITS: [12452424]).  Intermediates in sphingolipid biosynthesis have been shown to play important roles as signaling molecules and growth regulators.  Sphingolipid long chain bases (LCBs), dihydrosphingosine (DHS) and phytosphingosine (PHS), have been implicated as secondary messengers in signaling pathways that regulate heat stress response (CITS: [9405471])(CITS: [11967828]).  Other intermediates, phytoceramide and long-chain base phosphates (LCBPs), have been shown to be components of the tightly-controlled ceramide/LCBP rheostat, which regulates cell growth (CITS: [12684378]).  Since phosphoinositol-containing sphingolipids are unique to fungi, the sphingolipid biosynthesis pathway is considered a target for antifungal drugs (CITS: [9092515])(CITS: [15578972]). 

Source: SGD pathways

References:
- Vallée B et al. (2005) Lip1p: a novel subunit of acyl-CoA ceramide synthase. EMBO J. PMID 15692566
- Kohlwein SD et al. (2001) Tsc13p is required for fatty acid elongation and localizes to a novel structure at the nuclear-vacuolar interface in Saccharomyces cerevisiae. Mol Cell Biol. PMID 11113186
- Dickson RC et al. (2002) Sphingolipid functions in Saccharomyces cerevisiae. Biochim Biophys Acta. PMID 12069845
- Kihara A et al. (2002) Identification and characterization of a Saccharomyces cerevisiae gene, RSB1, involved in sphingoid long-chain base release. J Biol Chem. PMID 12034738